EC 2.4.1.101: alpha-1,3-mannosyl-glycoprotein 2-beta-N-acetylglucosaminyltransferase (BRENDA) (part 2 of 4)
Reaction: UDP-N-acetyl-D-glucosamine + 3-(alpha-D-mannosyl)-beta-D-mannosyl-R = UDP + 3-(2-[N-acetyl-beta-D-glucosaminyl]-alpha-D-mannosyl)-beta-D-mannosyl-R

Tang, B.L.; Wong, S.H.; Low, S.H.; Hong, W. The transmembrane domain of N-glucosaminyltransferase I contains a Golgi retention signal (1992), J. Biol. Chem., 267, 10122-10126.
Organisms: Homo sapiens
Substrates and products: UDP-N-acetyl-D-glucosamine + alpha-D-mannosyl-1,6-(alpha-D-mannosyl-1,3)-alpha-D-mannosyl-1,6-(alpha-D-mannosyl-1,3)-beta-D-mannosyl-1,4-N-acetyl-D-glucosaminyl-R -> UDP + alpha-D-mannosyl-1,6-(alpha-D-mannosyl-1,3)-alpha-D-mannosyl-1,6-(N-acetyl-D-glucosaminyl-1,2-alpha-D-mannosyl-1,3)-beta-D-mannosyl-1,4-N-acetyl-D-glucosaminyl-R
Localisation: Golgi apparatus (resident type II transmembrane protein); membrane
Variants: construction of chimeric proteins with different portions of the N-terminal ectodomain of the enzyme, modification to ectodomain of type II surface membrane protein, chimeras are retained in the Golgi apparatus
Cloning: cDNA clone, constructed type-II-surface membrane-protein/human transferase chimeras are transfected into Madin-Darby canine kidney cells
Names used: NT

Schachter, H.; Brockhausen, I.; Hull, E. High-performance liquid chromatography assays for N-acetylglucosaminyltransferases involved in N- and O-glycan synthesis (1989), Methods Enzymol., 179, 351-397.
Organisms: Bos taurus, Gallus gallus, Mesocricetus auratus, Oryctolagus cuniculus, Sus scrofa
Substrates and products: UDP + alpha-D-mannosyl-1,3-(alpha-D-mannosyl-1,6)-alpha-D-mannosyl-1,3-(alpha-D-mannosyl-1,6)-beta-D-mannosyl-1,4-N-acetyl-D-glucosaminyl-1,4-N-acetylglucosamine -> ? [Oryctolagus cuniculus]; UDP + alpha-D-mannosyl-1,3-(alpha-D-mannosyl-1,6)-alpha-D-mannosyl-1,6-(alpha-D-mannosyl-1,3)-beta-D-mannosyl-1,4-N-acetyl-beta-D-glucosamine-1,4-N-acetyl-D-glucosamine -> ? [Oryctolagus cuniculus]; UDP-N-acetyl-D-glucosamine + alpha-D-mannosyl-1,3-(alpha-D-mannosyl-1,6)-beta-D-mannosyl-1,4-N-acetyl-D-glucosaminyl-R -> UDP + N-acetyl-D-glucosaminyl-1,2-alpha-D-mannosyl-1,3-(alpha-D-mannosyl-1,6)-beta-D-mannosyl-1,4-N-acetyl-D-glucosaminyl-R (1,4-N-acetyl-D-glucosaminyl-R) [Gallus gallus, Sus scrofa, Bos taurus, Oryctolagus cuniculus, Mesocricetus auratus]; UDP-N-acetyl-D-glucosamine + alpha-D-mannosyl-1,6-(alpha-D-mannosyl-1,3)-alpha-D-mannosyl-1,6-(alpha-D-mannosyl-1,3)-beta-D-mannosyl-1,4-N-acetyl-D-glucosaminyl-R -> UDP + alpha-D-mannosyl-1,6-(alpha-D-mannosyl-1,3)-alpha-D-mannosyl-1,6-(N-acetyl-D-glucosaminyl-1,2-alpha-D-mannosyl-1,3)-beta-D-mannosyl-1,4-N-acetyl-D-glucosaminyl-R [Gallus gallus, Bos taurus]; UDP-N-acetyl-D-glucosamine + alpha-D-mannosyl-1,6-(alpha-D-mannosyl-1,3)-alpha-D-mannosyl-1,6-(alpha-D-mannosyl-1,3)-beta-D-mannosyl-1,4-N-acetyl-D-glucosaminyl-R -> UDP + alpha-D-mannosyl-1,6-(alpha-D-mannosyl-1,3)-alpha-D-mannosyl-1,6-(N-acetyl-D-glucosaminyl-1,2-alpha-D-mannosyl-1,3)-beta-D-mannosyl-1,4-N-acetyl-D-glucosaminyl-R (substrate specificity) [Sus scrofa, Oryctolagus cuniculus, Mesocricetus auratus]
Metals and ions: Ba2+ (slight activation) [Oryctolagus cuniculus]; Ca2+ [Mesocricetus auratus]; Ca2+ (slight activation) [Oryctolagus cuniculus]; Cd2+ (activation) [Oryctolagus cuniculus]; Co2+ (activation) [Oryctolagus cuniculus]; Fe2+ (activation) [Oryctolagus cuniculus]; Mg2+ (activation) [Oryctolagus cuniculus]; Mn2+ (requirement) [Gallus gallus, Sus scrofa, Bos taurus, Oryctolagus cuniculus, Mesocricetus auratus]; Mn2+ (25-100 mM) [Oryctolagus cuniculus]; no activation by Cu2+ [Oryctolagus cuniculus]; no activation by Sr2+, Pb2+ [Oryctolagus cuniculus]; Ni2+ (activation) [Oryctolagus cuniculus]; Sn2+ (slight activation) [Oryctolagus cuniculus]; Zn2+ (activation) [Oryctolagus cuniculus]
Activators (+): no activation by 2-mercaptoethanol [Oryctolagus cuniculus]; Triton X-100 (slight activation) [Oryctolagus cuniculus, Mesocricetus auratus]
KM: 0.078 mM for alpha-D-mannosyl-1,3-(alpha-D-mannosyl-1,6)-alpha-D-mannosyl-1,3-(alpha-D-mannosyl-1,6)-beta-D-mannosyl-1,4-N-acetyl-D-glucosamine [Oryctolagus cuniculus]; 0.078 mM for UDP-N-acetyl-D-glucosamine (with alpha-D-mannosyl-1,3-(alpha-D-mannosyl-1,6)-alpha-D-mannosyl-1,3-(alpha-D-mannosyl-1,6)-beta-D-mannosyl-1,4-N-acetyl-D-glucosamine) [Oryctolagus cuniculus]; 0.25 mM for alpha-D-mannosyl-1,3-(alpha-D-mannosyl-1,6)-alpha-D-mannosyl-1,3-(alpha-D-mannosyl-1,6)-beta-D-mannosyl-1,4-N-acetyl-D-glucosaminyl-1,4-N-acetylglucosamine [Oryctolagus cuniculus]
Localisation: membrane [Oryctolagus cuniculus]
Source tissue: colostrum [Bos taurus]; liver [Sus scrofa, Oryctolagus cuniculus]; oviduct [Gallus gallus]; tracheal mucosa [Gallus gallus, Sus scrofa]
Subunits: x * 45000 + x * 50000 + x * 54000, low molecular weight form, SDS-PAGE, major band: MW 45000 [Oryctolagus cuniculus]
Molecular weight: separable by gel filtration [Oryctolagus cuniculus]; two MW-species [Oryctolagus cuniculus]; 45000 Da (x * 45000 + x * 50000 + x * 54000, low molecular weight form, SDS-PAGE, major band: MW 45000) [Oryctolagus cuniculus]; 50000 Da (x * 45000 + x * 50000 + x * 54000, low molecular weight form, SDS-PAGE, major band: MW 45000) [Oryctolagus cuniculus]; 54000 Da (x * 45000 + x * 50000 + x * 54000, low molecular weight form, SDS-PAGE, major band: MW 45000) [Oryctolagus cuniculus]
pH optimum: 5.6 [Oryctolagus cuniculus]
Temperature optimum: 37 °C (assay at) [Sus scrofa, Bos taurus, Oryctolagus cuniculus, Mesocricetus auratus]
Storage: 4°C, in 20% glycerol, 0.1% Triton X-100, 25 mM MES-buffer, pH 6.5, 10 mM MnCl2, 1 mM PMSF, 0.1 mM 6-aminocaproic acid and 0.02% NaN3, several months [Oryctolagus cuniculus]

Fritz, T.A.; Gabb, M.M.; Wei, G.; Esko, J.D. Two N-acetylglucosaminyltransferases catalyze the biosynthesis of heparan sulfate (1994), J. Biol. Chem., 269, 28809-28814.
Organisms: Cricetulus griseus
Protein: wild-type and mutant cell lines
Natural substrates and products: enzyme initiates the biosynthesis of heparan sulfate
Substrates and products: UDP-N-acetyl-D-glucosamine + alpha-D-mannosyl-1,6-(alpha-D-mannosyl-1,3)-alpha-D-mannosyl-1,6-(alpha-D-mannosyl-1,3)-beta-D-mannosyl-1,4-N-acetyl-D-glucosaminyl-R -> UDP + alpha-D-mannosyl-1,6-(alpha-D-mannosyl-1,3)-alpha-D-mannosyl-1,6-(N-acetyl-D-glucosaminyl-1,2-alpha-D-mannosyl-1,3)-beta-D-mannosyl-1,4-N-acetyl-D-glucosaminyl-R; UDP-N-acetyl-D-glucosamine + GlcUAcbeta1-3Galbeta1-O-naphthalenemethanol -> ? (synthetic substrate)
Metals and ions: Ca2+ (can substitute Mn2+); Mn2+ (requirement); Mn2+ (can also use Ca2+)
Activators (+): CHAPS (slight activation); Triton X-100 (slight activation); Zwittergent 3-12 (slight activation)
KM: 0.036 mM for UDP-N-acetyl-D-glucosamine
Specific activity: 0.0000002 µmol/min/mg (wild-type S49 cell); 0.00000084 µmol/min/mg (wild-type CHO cell)
Localisation: microsome
Source tissue: CHO cell (wild-type and mutant F6 and F8)
pH optimum: 5-8 (broad optimum)
Names used: GlcNAc-T I

Nishiu, J.; Kioka, N.; Fukada, T.; Sakai, H.; Komano, T. Characterization of rat N-acetylglucosaminyltransferase I expressed in Escherichia coli (1995), Biosci. Biotechnol. Biochem., 59, 1750-1752.
Organisms: Rattus norvegicus
Substrates and products: UDP + alpha-D-mannosyl-1,3-(alpha-D-mannosyl-1,6)-alpha-D-mannosyl-1,3-(alpha-D-mannosyl-1,6)-beta-D-mannosyl-1,4-N-acetyl-D-glucosaminyl-1,4-N-acetylglucosamine -> ?; UDP-N-acetyl-D-glucosamine + alpha-D-mannosyl-1,3-(alpha-D-mannosyl-1,6)-beta-D-mannosyl-1,4-N-acetyl-D-glucosaminyl-R -> UDP + N-acetyl-D-glucosaminyl-1,2-alpha-D-mannosyl-1,3-(alpha-D-mannosyl-1,6)-beta-D-mannosyl-1,4-N-acetyl-D-glucosaminyl-R (pyridylamine; product: R: pyridylamine); UDP-N-acetyl-D-glucosamine + alpha-D-mannosyl-1,6-(alpha-D-mannosyl-1,3)-alpha-D-mannosyl-1,6-(alpha-D-mannosyl-1,3)-beta-D-mannosyl-1,4-N-acetyl-D-glucosaminyl-R -> UDP + alpha-D-mannosyl-1,6-(alpha-D-mannosyl-1,3)-alpha-D-mannosyl-1,6-(N-acetyl-D-glucosaminyl-1,2-alpha-D-mannosyl-1,3)-beta-D-mannosyl-1,4-N-acetyl-D-glucosaminyl-R (pyridylaminated oligosaccharide); UDP-N-acetyl-D-glucosamine + alpha-D-mannosyl-1,6-(alpha-D-mannosyl-1,3)-alpha-D-mannosyl-1,6-(alpha-D-mannosyl-1,3)-beta-D-mannosyl-1,4-N-acetyl-D-glucosaminyl-R -> UDP + alpha-D-mannosyl-1,6-(alpha-D-mannosyl-1,3)-alpha-D-mannosyl-1,6-(N-acetyl-D-glucosaminyl-1,2-alpha-D-mannosyl-1,3)-beta-D-mannosyl-1,4-N-acetyl-D-glucosaminyl-R (R: pyridinylamine)
Metals and ions: Mn2+ (requirement); Mn2+ (20-80 mM)
KM: 0.046 mM for UDP-N-acetyl-D-glucosamine (recombinant catalytic fragment); 0.47 mM for alpha-D-mannosyl-1,3-(alpha-D-mannosyl-1,6)-alpha-D-mannosyl-1,3-(alpha-D-mannosyl-1,6)-beta-D-mannosyl-1,4-N-acetyl-D-glucosaminyl-1,4-N-acetylglucosamine (recombinant catalytic fragment)
Source tissue: liver
Post-translational modification: no glycoprotein (recombinant catalytic fragment, no glycosylation sites)
Subunits: x * 46000, recombinant catalytic fragment, SDS-PAGE
Molecular weight: 46000 Da (x * 46000, recombinant catalytic fragment, SDS-PAGE)
pH optimum: 7 (recombinant catalytic fragment)
Temperature optimum: 37 °C (assay at)
Cloning: expression of the enzymes catalytic domain in Escherichia coli strain BL21, unmodified catalytic domain and His-tagged at the C-terminal and at the N-terminal end
Purification: recombinant N-terminally His-tagged protein from Escherichia coli
Names used: GnT-I

Reck, F.; Springer, M.; Meinjohanns, E.; Paulsen, H.; Brockhausen, I.; Schachter, H. Synthetic substrate analogs for UDP-GlcNAc: manalpha1-3R beta1-2-N-acetylglucosaminyltransferase I. Substrate specificity and inhibitors for the enzyme (1995), Glycoconj. J., 12, 747-754.
Organisms: Rattus norvegicus
Substrates and products: specificity for several synthetic acceptor substrate analogues, overview; UDP-N-acetyl-D-glucosamine + alpha-D-mannosyl-1,6-(alpha-D-mannosyl-1,3)-alpha-D-mannosyl-1,6-(alpha-D-mannosyl-1,3)-beta-D-mannosyl-1,4-N-acetyl-D-glucosaminyl-R -> UDP + alpha-D-mannosyl-1,6-(alpha-D-mannosyl-1,3)-alpha-D-mannosyl-1,6-(N-acetyl-D-glucosaminyl-1,2-alpha-D-mannosyl-1,3)-beta-D-mannosyl-1,4-N-acetyl-D-glucosaminyl-R (R: 1,4-N-acetyl-D-glucosaminyl-Asn; product: R: 1,4-N-acetyl-D-glucosaminyl-1,4-N-acetyl-D-glucosaminyl-Asn)
Inhibitors (-): several inhibitory synthetic acceptor substrate analogues, overview; strategies for inhibitor design based on substrate specificities of the enzyme
Ki: several inhibitory synthetic acceptor substrate analogues, overview
KM: Km-values for several synthetic acceptor substrate analogues, overview
Specific activity: 20 µmol/min/mg (purified enzyme)
Source tissue: liver

Wagner, R.; Liedtke, S.; Kretzschmar, E.; Geyer, H.G.; Geyer, R.; Klenk, H.D. Elongation of the N-glycans of fowl plague virus hemagglutinin expressed in Spodoptera frugiperda (Sf9) cells by coexpression of human beta1,2-N-acetylglucosaminyltransferase I (1996), Glycobiology, 6, 165-175.
Organisms: Homo sapiens
Substrates and products: UDP-N-acetyl-D-glucosamine + alpha-D-mannosyl-1,6-(alpha-D-mannosyl-1,3)-alpha-D-mannosyl-1,6-(alpha-D-mannosyl-1,3)-beta-D-mannosyl-1,4-N-acetyl-D-glucosaminyl-R -> UDP + alpha-D-mannosyl-1,6-(alpha-D-mannosyl-1,3)-alpha-D-mannosyl-1,6-(N-acetyl-D-glucosaminyl-1,2-alpha-D-mannosyl-1,3)-beta-D-mannosyl-1,4-N-acetyl-D-glucosaminyl-R (product: transfers an N-acetylglucosamine in beta-1,2-linkage to mannosyl-1,3-beta-mannosyl-terminus); UDP-N-acetyl-D-glucosamine + fowl plague virus hemagglutinin -> UDP + fowl plague virus hemagglutinin with terminal N-acetyl-D-glucosaminyl residues (recombinant coexpression of enzyme and substrate in SF9 insect cells); UDP-N-acetyl-D-glucosamine + ovalbumin -> ? (best substrate, recombinant enzyme expressed in SF9 cells, unmodified and as tagged fusion protein)
Specific activity: in vivo assay of recombinant enzyme expressed in Sf9 cells with coexpressed fowl plague virus HA as endogenous substrate
Localisation: Golgi apparatus (resident type II transmembrane protein)
Subunits: x * 50000, recombinant enzyme, SDS-PAGE
Molecular weight: 50000 Da (x * 50000, recombinant enzyme, SDS-PAGE)
Cloning: functional expression of unmodified enzyme and as tagged fusion protein in Spodoptera frugiperda Sf9 cells via baculovirus infection, coexpression of fowl plague virus hemagglutinin HA as endogenous substrate for in vivo activity assay
Names used: GnT-I

Yoshida, S.; Suzuki, M.; Yamano, S.; Takeuchi, M.; Ikenaga, H.; Kioka, N.; Sakai, H.; Komano, T. Expression and characterization of rat UDP-N-acetylglucosamine: alpha-3-D-mannoside beta-1,2-N-acetylglucosaminyltransferase I in Saccharomyces cerevisiae (1999), Glycobiology, 9, 53-58.
Organisms: no activity in Saccharomyces cerevisiae, Rattus norvegicus
Localisation: endoplasmic reticulum (in recombinant Saccharomyces cerevisisae) [Rattus norvegicus]; Golgi apparatus (in recombinant Saccharomyces cerevisisae) [Rattus norvegicus]; mammalian Golgi retention signal does not function in Saccharomyces cerevisiae cells [Rattus norvegicus]; vacuole (in recombinant Saccharomyces cerevisisae) [Rattus norvegicus]
Subunits: x * 51000, recombinant, tagged protein, SDS-PAGE [Rattus norvegicus]
Molecular weight: 51000 Da (x * 51000, recombinant, tagged protein, SDS-PAGE) [Rattus norvegicus]
Cloning: expression in Saccharomyces cerevisiae, tagged with c-Myc epitope [Rattus norvegicus]
Application: biotechnology (production of glycoprotein therapeutics in recombinant Saccharomyces cerevisiae adapted to production of hybrid- and complex-type carbohydrates) [Rattus norvegicus]
Names used: GnT-I [Rattus norvegicus]

Unligil, U.M.; Zhou, S.; Yuwaraj, S.; Sarkar, M.; Schachter, H.; Rini, J.M. X-ray crystal structure of rabbit N-acetylglucosaminyltransferase I: catalytic mechanism and a new protein superfamily (2000), EMBO J., 19, 5269-5280.
Organisms: Oryctolagus cuniculus
Protein: MGAT1 (P27115)
Reaction and mechanism: UDP-N-acetyl-alpha-D-glucosamine + Man5GlcNAc2-[protein] = UDP + Man5GlcNAc3-[protein] (active site); UDP-N-acetyl-alpha-D-glucosamine + Man5GlcNAc2-[protein] = UDP + Man5GlcNAc3-[protein] (ordered sequential bi bi mechanism); UDP-N-acetyl-alpha-D-glucosamine + Man5GlcNAc2-[protein] = UDP + Man5GlcNAc3-[protein] (SGC domain of SGC superfamily); UDP-N-acetyl-alpha-D-glucosamine + Man5GlcNAc2-[protein] = UDP + Man5GlcNAc3-[protein] (DxD motif)
Metals and ions: Mn2+ (binds not independently of UDP-N-acetyl-D-glucose)
Molecular weight: 2 domain protein, determination of acceptor substrate-, nucleotide sugar- and metal-binding sites
Crystal structure: catalytic enzyme fragment in presence and absence of UDP-N-acetyl-D-glucosamine and Mn2+, hanging drop vapour diffusion method, protein 10 mg/ml + 10 mM MES, pH 5.5, + 270 mM KCl + 2 mM MnCl2, 10 mM UDP-N-acetyl-D-glucosamine, well-solution: 100 mM Tris-HCl, pH 7.9, 15-20% polyethylene glycol , X-ray structure determination and analysis
Cloning: expression of catalytic fragment in Spodoptera frugiperda Sf9 cells via baculovirus infection
Purification: recombinant catalytic fragment from Sf9 insect cells
Names used: GnT-I

Opat, A.S.; Houghton, F.; Gleeson, P.A. Medial Golgi but not late Golgi glycosyltransferases exist as high molecular weight complexes. Role of luminal domain in complex formation and localization (2000), J. Biol. Chem., 275, 11836-11845.
Organisms: Homo sapiens
Substrates and products: UDP-N-acetyl-D-glucosamine + ovalbumin -> ?
Localisation: Golgi apparatus (medial Golgi enzyme, exists as high molecular weight complex, which do not require the transmembrane domain nor the cytoplasmic tail of the enzyme for complex formation); membrane (membrane-bound recombinant chimeras)
Post-translational modification: glycoprotein (O-glycosylated)
Variants: D77N (exchange mutation in chimera TfR/GnT1myc, no effect on Golgi localization and inclusion into high molecular weight complexes, no catalytic activity); a truncated, soluble enzyme form, consisting of stem region and catalytic domain, is accumulated in the Golgi apparatus prior to secretion; R83S (exchange mutation in chimera TfR/GnT1myc, no effect on Golgi localization and inclusion into high molecular weight complexes, no catalytic activity); R85S (exchange mutation in chimera TfR/GnT1myc, no effect on Golgi localization and inclusion into high molecular weight complexes, no catalytic activity)
Molecular weight: enzyme exists as high molecular weight complex, which do not require the transmembrane domain nor the cytoplasmic tail of the enzyme for complex formation
Cloning: functional expression of c-Myc-tagged full length clone and chimera TfR/GnT1myc and exchange mutants of the latter in CHO Lec 1 cells, lacking GnT-1 activity
Names used: GnT-I

Wenderoth, I.; Von Schaewen, A. Isolation and characterization of plant N-acetyl glucosaminyltransferase I (GntI) cDNA sequences. Functional analyses in the Arabidopsis cgl mutant and in antisense plants (2000), Plant Physiol., 123, 1097-1108.
Organisms: Arabidopsis thaliana, Nicotiana tabacum, Solanum tuberosum
Protein: constitutive single copy gene [Arabidopsis thaliana, Nicotiana tabacum]; GntI (Q8VX56) (constitutive single copy gene) [Solanum tuberosum]
Source tissue: flower [Arabidopsis thaliana]; leaf [Arabidopsis thaliana]; root [Arabidopsis thaliana]; stem [Arabidopsis thaliana]
Post-translational modification: glycoprotein (one glycosylation site) [Nicotiana tabacum, Arabidopsis thaliana, Solanum tuberosum]
Variants: natural point mutation contains mRNA but no enzyme activity [Arabidopsis thaliana]; transient transfection of isolated protoplasts of Arabidopsis thaliana defective mutant with cDNA in sense and antisense orientation [Nicotiana tabacum, Solanum tuberosum]; construction of antisense transgenic plants via Agrobacterium tumefaciens transfection of the own gene in antisense orientation, regulation analysis [Nicotiana tabacum, Solanum tuberosum]
Molecular weight: shorter hydrophobic membrane anchor domain compared to animal enzymes, amino acid sequences alignment [Nicotiana tabacum, Arabidopsis thaliana, Solanum tuberosum]
Cloning: cloning and DNA sequence determination and analysis [Nicotiana tabacum, Arabidopsis thaliana, Solanum tuberosum]
Names used: GnT-I [Nicotiana tabacum, Arabidopsis thaliana, Solanum tuberosum]

Fujiyama, K.; Ido, Y.; Misaki, R.; Moran, D.G.; Yanagihara, I.; Honda, T.; Nishimura, S.I.; Yoshida, T.; Seki, T. Human N-acetylglucosaminyltransferase I. Expression in Escherichia coli as a soluble enzyme, and application as an immobilized enzyme for the chemoenzymatic synthesis of N-linked oligosaccharides (2001), J. Biosci. Bioeng., 92, 569-574.
Organisms: Homo sapiens
Protein: recombinant enzyme as fusion protein with maltose-binding protein
Natural substrates and products: UDP-N-acetyl-D-glucosamine + alpha-D-mannosyl-1,6-(alpha-D-mannosyl-1,3)-alpha-D-mannosyl-1,6-(alpha-D-mannosyl-1,3)-beta-D-mannosyl-1,4-N-acetyl-D-glucosaminyl-1,4-N-acetyl-D-glucosaminyl-Asn-peptide -> UDP + alpha-D-mannosyl-1,6-(alpha-D-mannosyl-1,3)-alpha-D-mannosyl-1,6-(N-acetyl-D-glucosaminyl-1,2-alpha-D-mannosyl-1,3)-beta-D-mannosyl-1,4-N-acetyl-D-glucosaminyl-Asn-peptide (key enzyme of biosynthesis of complex and hybrid N-glycans)
Substrates and products: UDP-N-acetyl-D-glucosamine + alpha-D-mannosyl-1,6-(alpha-D-mannosyl-1,3)-alpha-D-mannosyl-1,6-(alpha-D-mannosyl-1,3)-beta-D-mannosyl-1,4-N-acetyl-D-glucosaminyl-R -> UDP + alpha-D-mannosyl-1,6-(alpha-D-mannosyl-1,3)-alpha-D-mannosyl-1,6-(N-acetyl-D-glucosaminyl-1,2-alpha-D-mannosyl-1,3)-beta-D-mannosyl-1,4-N-acetyl-D-glucosaminyl-R; UDP-N-acetyl-D-glucosamine + Man5GlcNAc2 -> ? (best substrate)
Metals and ions: Co2+ (requirement); Mn2+ (requirement)
Inhibitors (-): Ca2+; Zn2+
KM: 0.483 mM for Man5GlcNAc2 (recombinant fusion protein)
pH optimum: 6.5 (recombinant fusion protein)
pH range: 6.5-9 (recombinant fusion protein)
Temperature optimum: 40 °C (recombinant fusion protein)
Temperature range: 70 °C (recombinant fusion protein)
Purification: large scale, recombinant maltose-binding fusion protein
Application: biotechnology (immobilization of the enzyme as maltose-binding fusion protein on an amylose resin for production of high-mannose type oligosaccharides)
Names used: GnT-I

Chen, W.; Unligil, U.M.; Rini, J.M.; Stanley, P. Independent Lec1A CHO glycosylation mutants arise from point mutations in N-acetylglucosaminyltransferase I that reduce affinity for both substrates. Molecular consequences based on the crystal structure of GlcNAc-TI (2001), Biochemistry, 40, 8765-8772.
Organisms: Cricetulus griseus, Mesocricetus auratus
Protein: P70680 (1 difference to published sequence U65791: C1340 is A1340) [Cricetulus griseus]
Reaction and mechanism: UDP-N-acetyl-alpha-D-glucosamine + Man5GlcNAc2-[protein] = UDP + Man5GlcNAc3-[protein] (active site) [Cricetulus griseus]; UDP-N-acetyl-alpha-D-glucosamine + Man5GlcNAc2-[protein] = UDP + Man5GlcNAc3-[protein] (R303 is important for enzyme activity, conserved throughout all species) [Cricetulus griseus]; UDP-N-acetyl-alpha-D-glucosamine + Man5GlcNAc2-[protein] = UDP + Man5GlcNAc3-[protein] (D212 is the central residue of the DxD motif, conserved throughout all species) [Cricetulus griseus]
Substrates and products: UDP-N-acetyl-D-glucosamine + Man5GlcNAc2 -> ? [Cricetulus griseus]
KM: 0.17 mM for UDP-N-acetyl-D-glucosamine (wild-type CHO) [Cricetulus griseus]; 0.26 mM for Man5GlcNAc2 (wild-type CHO) [Cricetulus griseus]; 5.43 mM for Man5GlcNAc2 (mutant Lec1A) [Cricetulus griseus]; 7.56 mM for UDP-N-acetyl-D-glucosamine (mutant Lec1A) [Cricetulus griseus]
Specific activity: wild-type and mutant cell lines [Cricetulus griseus]
Source tissue: CHO cell (wild-type, Lec1 cells are deficient in enzyme activity, mutant Lec1A cells show weak enzyme activity, 2% compared to wild-type, and produce complex N-glycans) [Cricetulus griseus]
Variants: C907T (point mutation in mutant cell line Lec1A.3E and Lec1A.5J, altering interactions important for stabilization of the structure, correction of the mutation by site-directed mutagenesis restores enzyme activity) [Cricetulus griseus]; G634A (point mutation in mutant cell line Lec1A.2C, disrution of DxD motif responsible for interaction with UDP-GlcNAc and Mn2+, correction of the mutation by site-directed mutagenesis restores enzyme activity) [Cricetulus griseus]; 1 difference to published sequence with accession number U65791: C1340 is A1340 [Cricetulus griseus]
Names used: GlcNAc-T I [Mesocricetus auratus, Cricetulus griseus]

Mucha, J.; Svoboda, B.; Frohwein, U.; Strasser, R.; Mischinger, M.; Schwihla, H.; Altmann, F.; Hane, W.; Schachter, H.; Glossl, J.; Mach, L. Tissues of the clawed frog Xenopus laevis contain two closely related forms of UDP-GlcNAc:alpha3-D-mannoside beta-1,2-N-acetylglucosaminyltransferase I (2001), Glycobiology, 11, 769-778.
Organisms: Spodoptera frugiperda, Xenopus laevis
Protein: 2 isozymes A and B [Xenopus laevis]
Natural substrates and products: UDP-N-acetyl-D-glucosamine + alpha-D-mannosyl-1,6-(alpha-D-mannosyl-1,3)-alpha-D-mannosyl-1,6-(alpha-D-mannosyl-1,3)-beta-D-mannosyl-1,4-N-acetyl-D-glucosaminyl-1,4-N-acetyl-D-glucosaminyl-Asn-peptide -> UDP + alpha-D-mannosyl-1,6-(alpha-D-mannosyl-1,3)-alpha-D-mannosyl-1,6-(N-acetyl-D-glucosaminyl-1,2-alpha-D-mannosyl-1,3)-beta-D-mannosyl-1,4-N-acetyl-D-glucosaminyl-Asn-peptide (key enzyme of biosynthesis of complex and hybrid N-glycans) [Xenopus laevis]
Substrates and products: UDP + pyridylaminated Man3GlcNAc2 -> ? [Xenopus laevis]; UDP-N-acetyl-D-glucosamine + alpha-D-mannosyl-1,3-(alpha-D-mannosyl-1,6)-beta-D-mannosyl-1,4-N-acetyl-D-glucosaminyl-R -> UDP + N-acetyl-D-glucosaminyl-1,2-alpha-D-mannosyl-1,3-(alpha-D-mannosyl-1,6)-beta-D-mannosyl-1,4-N-acetyl-D-glucosaminyl-R (no activity with pyridylaminated substrate) [Spodoptera frugiperda]; UDP-N-acetyl-D-glucosamine + alpha-D-mannosyl-1,3-(alpha-D-mannosyl-1,6)-beta-D-mannosyl-1,4-N-acetyl-D-glucosaminyl-R -> UDP + N-acetyl-D-glucosaminyl-1,2-alpha-D-mannosyl-1,3-(alpha-D-mannosyl-1,6)-beta-D-mannosyl-1,4-N-acetyl-D-glucosaminyl-R (recombinant isozyme A and B mutant T223A) [Xenopus laevis]; UDP-N-acetyl-D-glucosamine + alpha-D-mannosyl-1,3-(alpha-D-mannosyl-1,6)-beta-D-mannosyl-1,4-N-acetyl-D-glucosaminyl-R -> UDP + N-acetyl-D-glucosaminyl-1,2-alpha-D-mannosyl-1,3-(alpha-D-mannosyl-1,6)-beta-D-mannosyl-1,4-N-acetyl-D-glucosaminyl-R (pyridylamine) [Xenopus laevis]; UDP-N-acetyl-D-glucosamine + alpha-D-mannosyl-1,6-(alpha-D-mannosyl-1,3)-alpha-D-mannosyl-1,6-(alpha-D-mannosyl-1,3)-beta-D-mannosyl-1,4-N-acetyl-D-glucosaminyl-R -> UDP + alpha-D-mannosyl-1,6-(alpha-D-mannosyl-1,3)-alpha-D-mannosyl-1,6-(N-acetyl-D-glucosaminyl-1,2-alpha-D-mannosyl-1,3)-beta-D-mannosyl-1,4-N-acetyl-D-glucosaminyl-R [Xenopus laevis]
Metals and ions: Mn2+ [Xenopus laevis]
KM: 1.6 mM for pyridylaminated Man3GlcNAc2 (recombinant isozyme A) [Xenopus laevis]
Specific activity: 0.6 µmol/min/mg (recombinant isozyme A) [Xenopus laevis]
Localisation: Golgi apparatus (medial enzyme) [Xenopus laevis]
Source tissue: heart (isozyme B, low content of isozyme A) [Xenopus laevis]; kidney (isozyme B, low content of isozyme A) [Xenopus laevis]; liver (isozymes A and B) [Xenopus laevis]; muscle (isozymes A and B) [Xenopus laevis]; ovary (isozymes A and B) [Xenopus laevis]; SF-21 cell [Spodoptera frugiperda]
Variants: T223A (isozyme B, improvement of properties of isozyme B to the level of isozyme A) [Xenopus laevis]
Subunits: x * 65000, recombinant isozyme B, SDS-PAGE [Xenopus laevis]
Molecular weight: type II membrane proteins: short N-terminal cytoplasmic tail of 4 amino acid residues, transmembrane domain of 22 residues, stem region of 81 residue for isozyme A and 77 residues for isozyme B, amino acid sequences alignment [Xenopus laevis]; 65000 Da (x * 65000, recombinant isozyme B, SDS-PAGE) [Xenopus laevis]
pH optimum: 6.3 (assay at) [Xenopus laevis]
Temperature optimum: 37 °C (assay at) [Xenopus laevis]
Cloning: cloning of isozymes A and B, 2 separate genes, DNA sequence determination and analysis [Xenopus laevis]; functional expression of isozymes A and B in Spodoptera frugiperda Sf21 cells as glutathione-S-transferase fusion proteins via baculovirus infection, isozyme B is folded less efficiently [Xenopus laevis]
Purification: recombinant glutathione S-transferase fusion isozymes and mutants from insect Sf21 cells [Xenopus laevis]
Names used: GnT-I [Xenopus laevis]; UDP-N-GlcNAc:alpha3-D-mannoside beta-1,2-N-acetylglucosaminyltransferase I [Xenopus laevis]

Zhang, W.; Cao, P.; Chen, S.; Spence, A.M.; Zhu, S.; Staudacher, E.; Schachter, H. Synthesis of paucimannose N-glycans by Caenorhabditis elegans requires prior actions of UDP-N-acetyl-D-glucosamine:alpha-3-D-mannoside beta1,2-N-acetylglucosaminyltransferase I, alpha3,6-mannosidase II and a specific membrane-bound beta-N-acetylglucosaminidase (2003), Biochem. J., 372, 53-64.
Organisms: Caenorhabditis elegans
Natural substrates and products: GLY-13 plays an important role in the synthesis of N-glycans. Synthesis of paucimannose N-glycans by Caenorhabditis elegans requires prior actions of UDP-N-acetyl-D-glucosamine:alpha-3-D-mannoside beta1,2-N-acetylglucosaminyltransferase I, alpha3,6-mannosidase II and a specific membrane-bound beta-N-acetylglucosaminidase
Substrates and products: UDP-N-acetyl-D-glucosamine + [Manalpha1,6(Manalpha1,3)Manalpha1,6](Manalpha1,3)Manbeta1,4GlcAcbeta1,4GlcNAc-R -> UDP + ?
Names used: GLY-13; GnT I

Strasser, R.; Stadlmann, J.; Svoboda, B.; Altmann, F.; Glossl, J.; Mach, L. Molecular basis of N-acetylglucosaminyltransferase I deficiency in Arabidopsis thaliana plants lacking complex N-glycans (2005), Biochem. J., 387, 385-391.
Organisms: Arabidopsis thaliana, Oryctolagus cuniculus
Protein: a D144N muation in the GnTI of cgl mutant lacking GnTI activity is molecular basis of the defect [Arabidopsis thaliana]
Natural substrates and products: the enzyme is essential for processing of high-mannose to hybrid and complex N-glycans [Oryctolagus cuniculus, Arabidopsis thaliana]
Substrates and products: UDP-N-acetyl-D-glucosamine + Man5GlcNAc2-glycopeptide -> UDP + GlcNAc(1-2)Man5GlcNAc2-glycopeptide [Oryctolagus cuniculus, Arabidopsis thaliana]; UDP-N-acetyl-D-glucosamine + Manalpha1,6(Manalpha1,3)Manbeta-1-O-octyl -> UDP + GlcNAc(1-2)Manalpha(1-6)Manalpha(1-3)Manbeta-1-O-octyl [Oryctolagus cuniculus]; UDP-N-acetyl-D-glucosamine + Manalpha1,6(Manalpha1,3)Manbeta-1-O-octyl -> UDP + GlcNAcalpha(1-2)Manalpha(1-6)Manalpha(1-3)Manbeta-1-O-octyl [Arabidopsis thaliana]
Post-translational modification: glycoprotein (D144N muation in the GnTI of cgl mutant lacking GnTI activity is molecular basis of the defect. The mutation creates an additional N-glycosylation site, which interferes with the proper folding of the enzyme) [Arabidopsis thaliana]
Variants: D144N (D144N muation in the GnTI of cgl mutant lacking GnTI activity is molecular basis of the defect. The mutation creates an additional N-glycosylation site, which interferes with the proper folding of the enzyme) [Arabidopsis thaliana]; D144N (expression of D144N muatant enzyme of rabbit in cgl mutant of Arabidopsis thaliana lacking GnTI activity (caused by a D144N mutation in GnTI) can partially restore complex N-glycan formation) [Oryctolagus cuniculus]
Cloning: expression of the mutant enzyme D144N in insect cells [Arabidopsis thaliana]; transformation construct contains either the catalytic domain (amino acids 106-447) of wild-type enzyme or D144N rabbit NgTI fused to the CTS region (amino acids 1-102) of Arabidopsis thaliana GnTI under the control of the strong constitutive cauliflower mosaic virus 35S promoter [Oryctolagus cuniculus]
Purification: mutant enzyme D144N [Arabidopsis thaliana]
Names used: N-acetylglucosaminyltransferase I [Oryctolagus cuniculus, Arabidopsis thaliana]

Nozaki, H.; Matsuzawa, T.; Nakamura, T.; Arai, I.; Urashima, T. Are there two forms of beta 2-N-acetylglucosaminyltransferase I in rat testicular and epididymal fluids? (2003), Biochim. Biophys. Acta, 1649, 140-145.
Organisms: Rattus norvegicus
Natural substrates and products: the enzyme catalyzes the first step in the conversion of oligomannose to complex or hybrid N-glycans of glycoproteins
Substrates and products: UDP-N-acetyl-D-glucosamine + Manalpha(1-3)Man -> UDP + ?; UDP-N-acetyl-D-glucosamine + Manalpha(1-3)Manalpha(1-6)Man -> UDP + ?; UDP-N-acetyl-D-glucosamine + Manalpha(1-6)Man -> UDP + ?
Metals and ions: Ca2+ (the enzyme in testicular fluid has an absolute requirement for either Co2+, or Mn2+, Mg2+ and ca2+. The activity is stimulated by the cations in the above order. The enzyme from cauda epididymal fluid has an absolute requirement for Mn2+ or Ca2+, with Co2+ and Mg2+ being ineffective); Co2+ (the enzyme in testicular fluid has an absolute requirement for either Co2+, or Mn2+, Mg2+ and ca2+. The activity is stimulated by the cations in the above order. The enzyme from cauda epididymal fluid has an absolute requirement for Mn2+ or Ca2+, with Co2+ and Mg2+ being ineffective); Mg2+ (the enzyme in testicular fluid has an absolute requirement for either Co2+, or Mn2+, Mg2+ and ca2+. The activity is stimulated by the cations in the above order. The enzyme from cauda epididymal fluid has an absolute requirement for Mn2+ or Ca2+, with Co2+ and Mg2+ being ineffective); Mn2+ (the enzyme in testicular fluid has an absolute requirement for either Co2+, or Mn2+, Mg2+ and ca2+. The activity is stimulated by the cations in the above order. The enzyme from cauda epididymal fluid has an absolute requirement for Mn2+ or Ca2+, with Co2+ and Mg2+ being ineffective)
Source tissue: cauda epididymis (two forms of beta 2-N-acetylglucosaminyltransferase I in rat testicular and epididymal fluids); testis (two forms of beta 2-N-acetylglucosaminyltransferase I in rat testicular and cauda epididymal fluids)
pH optimum: 6 (enzyme from testicular fluid); 7 (enzyme from epididymal fluid)
Names used: GnT I

Tvaroska, I.; Andre, I.; Carver, J.P. Catalytic mechanism of the inverting N-acetylglucosaminyltransferase I: DFT quantum mechanical model of the reaction pathway and determination of the transition state structure (2003), Glycobiology, 13, 559-566.
Organisms: Oryctolagus cuniculus
Protein: MGAT1 (P27115)
Substrates and products: high-level nonempirical calculations describe the mechanism, reaction pathway energetics, and structure of the transition state involved in the reaction catalyzed by GnT-I
Names used: GnT-I